Reaction catalysed:
- UDP-alpha-D-glucuronate + H(+) = UDP-alpha-D-xylose + CO2
Rhea reactions: UDP-alpha-D-glucuronate + H(+) = UDP-alpha-D-xylose + CO2 (RHEA:23916)
Cofactors recorded on its proteins: NAD(+) (14)
Pathways recorded on its proteins:
- Nucleotide-sugar biosynthesis; UDP-alpha-D-xylose biosynthesis; UDP-alpha-D-xylose from UDP-alpha-D-glucuronate (12)

Swiss-Prot proteins (14 in 7 organisms):
- Arabidopsis thaliana (Mouse-ear cress): AXS1 (Q9ZUY6), AXS2 (Q9SGE0), UXS1 (Q8VZC0), UXS2 (Q9LZI2), UXS3 (Q9FIE8), UXS4 (Q8S8T4), UXS5 (Q9SN95), UXS6 (Q9ZV36)
- Danio rerio (Zebrafish) (Brachydanio rerio): uxs1 (Q6GMI9)
- Homo sapiens (Human): UXS1 (Q8NBZ7)
- Mus musculus (Mouse): Uxs1 (Q91XL3)
- Pongo abelii (Sumatran orangutan) (Pongo pygmaeus abelii): UXS1 (Q5R885)
- Rattus norvegicus (Rat): Uxs1 (Q5PQX0)
- Xenopus tropicalis (Western clawed frog) (Silurana tropicalis): uxs1 (Q6DF08)

This is EC 4.1.1.35, UDP-glucuronate decarboxylase.
Other names: UDP-D-glucuronate carboxy-lyase; UDP-glucuronic acid decarboxylase
Class: Lyases (EC 4.-.-.-) > Carbon-carbon lyases (EC 4.1.-.-) > Carboxy-lyases (EC 4.1.1.-)
